Organism: Homo sapiens

Steps:

1. Defective RB1 does not form a complex with SKP2 and FZR1
A tripartite complex formed between RB1, SKP2 and FZR1 (Cdh1) targets SKP2 for the anaphase promoting complex/cyclosome (APC/C:Cdh1)-mediated ubiquitination and subsequent proteasome-mediated degradation. Both SKP2 and FZR1 interact with the pocket domain of RB1, with amino acid residues 637–738 and 772–824 involved in SKP2 binding and the cleft region (amino acids 753–761), containing the LxCxE motif, involved in FZR1 binding (Binne et al. 2007). RB1 T738_R775del (RB1 Ex22del) cancer mutant, which lacks exon 22, is able to associate with SKP2 but unable to bind FZR1. This mutant is defective in inducing accumulation of CDKN1B (p27Kip1) and promoting mitotic exit as it cannot prevent SKP2-mediated ubiquitination and degradation of CDKN1B (Ji et al. 2004, Binne et al. 2007). RB1 T738_R775del mutant is also defective in E2F binding (Ji et al. 2004). RB1 missense mutant, RB1 R661W, which causes low penetrance familial retinoblastoma, is unable to bind to E2Fs but retains the ability to bind to SKP2 and FZR2 and to induce CDKN1B accumulation (Ji et al. 2004, Binne et al. 2007).
Failed reaction: it does not take place, and no products form. Normal inputs: Cdh1:phospho-APC/C complex + SKP2 + RB1 delEx22
Compartment: nucleoplasm
Where:
  Cdh1:phospho-APC/C complex = complex of FZR1, phosphorylated anaphase promoting complex (APC/C)
  phosphorylated anaphase promoting complex (APC/C) = complex of UBE2D1, UBE2E1, CDC27, ANAPC7, UBE2S, ANAPC2, ANAPC11, ANAPC15, ANAPC5, CDC23, ANAPC10, ANAPC16, CDC16, Cdc26, ANAPC4, UBE2C, ANAPC1
  RB1 delEx22: with Deletion of residues 738 to 775
Evidence (PubMed): 15469821, 17187060

Participating genes (20): ANAPC1, ANAPC10, ANAPC11, ANAPC15, ANAPC16, ANAPC2, ANAPC4, ANAPC5, ANAPC7, CDC16, CDC23, CDC26, CDC27, FZR1, RB1, SKP2, UBE2C, UBE2D1, UBE2E1, UBE2S

Pathway: Aberrant regulation of mitotic exit in cancer due to RB1 defects
Reactome R-HSA-9687136

Parent pathway: Aberrant regulation of mitotic cell cycle due to RB1 defects

RB1 regulates mitotic exit by acting on SKP2, a component of the SCF E3 ubiquitin ligase complex. RB1 facilitates degradation of SKP2 by the anaphase promoting complex/cyclosome (APC/C), thus preventing SKP2-mediated degradation of the cyclin-dependent kinase inhibitor CDKN1B (p27Kip1). RB1-dependent accumulation of p27Kip1 plays an important role in mitotic exit and RB1-mediated tumor suppression (reviewed by Dyson 2016).
Evidence (PubMed): 27401552